Catecholamines
Bos taurus, Comparative Toxicogenomics Database, MeSH D002395

Interactions in context:
- 1-(2-(3-(4-methoxyphenyl)propoxy)-4-methoxyphenylethyl)-1H-imidazole inhibits the reaction [ADCYAP1 protein modified form results in increased secretion of Catecholamines] (PMID 12183654)
- ADCYAP1 protein modified form results in increased secretion of Catecholamines (PMID 12183654)
- Calcium deficiency inhibits the reaction [ADCYAP1 protein modified form results in increased secretion of Catecholamines] (PMID 12183654)
- Econazole inhibits the reaction [ADCYAP1 protein modified form results in increased secretion of Catecholamines] (PMID 12183654)
- Nicardipine inhibits the reaction [ADCYAP1 protein modified form results in increased secretion of Catecholamines] (PMID 12183654)
- Nifedipine inhibits the reaction [ADCYAP1 protein modified form results in increased secretion of Catecholamines] (PMID 12183654)
- [Lithium Chloride results in increased expression of SCN9A protein] which results in increased secretion of Catecholamines (PMID 19486905)
